Warburg effect and glutamine metabolism drives energetic and biosynthetic pathways
Metabolism in the tumor microenvironment: implications for pathogenesis and therapeutics. Jonas Aakre Wik, et al. Front Immunol. 2025;16(NA). PMC12605492, F1

The Warburg effect and glutamine metabolism drives energetic and biosynthetic pathways. The Warburg effect (84, 85) metabolizes glucose into lactate despite the presence of oxygen, as well as providing important glycolytic metabolites which support redox homeostasis through the pentose phosphate pathway (PPP) and the carbohydrate backbones for DNA and RNA synthesis. Glutamine addiction (blue) describes the reliance on glutamine to provide precursor for amino acid synthesis, fueling the TCA cycle for regeneration of NADPH and generation of reduced glutathione (GSH). Figure was made using BioRender

Possible Homo sapiens genes, matched automatically to the figure's text: HK2, LDHA, GLS
